Pathway: peptidoglycan recycling
Organism: Aromatoleum aromaticum (strain DSM 19018 / LMG 30748 / EbN1) (Azoarcus sp. (strain EbN1))

Class: Cell wall biogenesis

Member: Beta-hexosaminidase, gene nagZ (AZOSEA31580), UniProt Q5P081, EC 3.2.1.52
  Hydrolysis of terminal non-reducing N-acetyl-D-hexosamine residues in N-acetyl-beta-D-hexosaminides.
  Location: Cytoplasm
  Evidence for the pathway: by sequence model
